Regulog: HypR - Shewanellaceae
Species: Shewanellaceae
Database: RegPrecise 3
Biological process: Proline and 4-hydrohyproline utilization
Effector: Proline; 4-hydroxyproline
Regulator family: GntR/Others
Regulator type: Transcription factor
Regulation mode: activator (repressor)
Genomes: Shewanella sp MR-4 (1 genes); Shewanella sp MR-7 (1 genes); Shewanella sp ANA-3 (1 genes); Shewanella oneidensis MR-1 (1 genes); Shewanella piezotolerans WP3 (14 genes); Shewanella denitrificans OS217 (2 genes); Shewanella frigidimarina NCIMB 400 (3 genes); Shewanella putrefaciens CN-32 (1 genes); Shewanella loihica PV-4 (14 genes); Shewanella baltica OS155 (1 genes); Shewanella amazonensis SB2B (11 genes); Shewanella sp W3-18-1 (1 genes); Shewanella woodyi ATCC 51908 (13 genes); Shewanella pealeana ATCC 700345 (14 genes); Shewanella sediminis HAW-EB3 (12 genes); Shewanella halifaxensis HAW-EB4 (14 genes)
Most common sites: ATTGTATACAAA, ATTGTATACAAT, ATTGTATGCAAA, AATGTATAAAAT, ATTGCATACAAA, TTTGTATGCAAT

Regulated gene orthologs, most conserved first:
- putA (Proline dehydrogenase (EC 1.5.99.8) (Proline oxidase) / Delta-1-pyrroline-5-carboxylate dehydrogenase (EC 1.5.1.12)): 16 of 16 genomes (Shewmr4_3122, Shewmr7_0850, Shewana3_0819, SO3774, swp_0809, Sden_0689, Sfri_0568, Sputcn32_3099, Shew_0615, Sbal_3458, Sama_2676, Sputw3181_0845, Swoo_0714, Spea_3490, Ssed_3846, Shal_3585)
- colA1 (Microbial collagenase, secreted (EC 3.4.24.3)): 7 of 16 genomes (swp_1269, Shew_2743, Sama_1077, Swoo_3449, Spea_2966, Ssed_3300, Shal_3056)
- colA2 (Microbial collagenase, secreted (EC 3.4.24.3)): 7 of 16 genomes (swp_0061, Shew_3732, Sama_1517, Swoo_0042, Spea_0035, Ssed_0039, Shal_0031)
- ampP (Xaa-Pro aminopeptidase (EC 3.4.11.9)): 7 of 16 genomes (swp_1988, Shew_2358, Sama_1534, Swoo_2816, Spea_1711, Ssed_1782, Shal_2548)
- hypD (1-pyrroline-4-hydroxy-2-carboxylate deaminase (EC 3.5.4.22)): 7 of 16 genomes (swp_1984, Shew_2362, Sama_1531, Swoo_2822, Spea_1704, Ssed_1762, Shal_2555)
- hypE (Proline racemase / 4-hydroxyproline epimerase (EC 5.1.1.8)): 7 of 16 genomes (swp_1983, Shew_2363, Sama_1530, Swoo_2823, Spea_1703, Ssed_1761, Shal_2556)
- hypH (Ketoglutarate semialdehyde dehydrogenase (EC 1.2.1.26) # hydroxy-L-proline-inducible): 7 of 16 genomes (swp_1982, Shew_2364, Sama_1529, Swoo_2824, Spea_1702, Ssed_1760, Shal_2557)
- hypE2 (Proline racemase /4-hydroxyproline epimerase (EC 5.1.1.8)): 7 of 16 genomes (swp_1985, Shew_2361, Sama_1532, Swoo_2821, Spea_1705, Ssed_1763, Shal_2554)
- hypO (D-amino acid dehydrogenase (EC 1.4.99.1) family protein in hydroxy-L-proline catabolic cluster): 7 of 16 genomes (swp_1986, Shew_2360, Sama_1533, Swoo_2820, Spea_1706, Ssed_1764, Shal_2553)
- pdtP (Predicted proline dipeptide/tripeptide permease, MFS family): 6 of 16 genomes (swp_2320, Shew_2104, Swoo_2598, Spea_2388, Ssed_2005, Shal_1895)
- COG2423 (Predicted ornithine cyclodeaminase, mu-crystallin homolog): 6 of 16 genomes (Shew_2955, Sama_2610, Swoo_3726, Spea_3170, Ssed_3503, Shal_3252)
- hypR (Predicted regulator for proline and hydroxyproline utilization, GntR family): 6 of 16 genomes (Shew_2365, Sama_1528, Swoo_2825, Spea_1701, Ssed_1759, Shal_2558)
- prdP (Proline dipeptidase): 5 of 16 genomes (Sden_0888, Sfri_3046, Shew_0955, Swoo_1099, Shal_0974)
- colA3 (Microbial collagenase, secreted (EC 3.4.24.3)): 4 of 16 genomes (swp_3353, Shew_1685, Spea_2754, Shal_2840)
- hypD2 (1-pyrroline-4-hydroxy-2-carboxylate deaminase (EC 3.5.4.22) # predicted): 2 of 16 genomes (swp_1907, Spea_1655)
- omp (COG1629) (TonB-dependent receptor): 2 of 16 genomes (swp_3281, Sfri_2628)
- omp2 (COG1629) (TonB-dependent receptor): 1 of 16 genomes (swp_3286)
